# Glycogen [starch] synthase, liver (gene GYS2, UniProt P54840, HMDBP01091, locus 12p12.2)

Organism: Homo sapiens
Type: enzyme
EC: 2.4.1.11
General function: Involved in glycogen (starch) synthase activity
Specific function: Transfers the glycosyl residue from UDP-Glc to the non-reducing end of alpha-1,4-glucan.
Domains: Glycogen_syn (PF05693)

## Reactions
UDP-glucose ((1->4)-alpha-D-glucosyl)(n) = Uridine 5'-diphosphate + ((1->4)-alpha-D-glucosyl)(n + 1) (experimental data)
reaction R00292 (experimental data)

## Associated metabolites
Uridine diphosphate glucose; Uridine 5'-diphosphate; Amylose

## Pathways
glycogen biosynthesis; Glycogen synthetase deficiency (SMP00552); Glycogenosis, Type III. Cori disease, Debrancher glycogenosis (SMP00553); Glycogenosis, Type IV. Amylopectinosis, Anderson disease (SMP00554); Glycogenosis, Type VI. Hers disease (SMP00555); Insulin signaling pathway (map04910); Mucopolysaccharidosis VI. Sly syndrome (SMP00556); PI3K-Akt signaling pathway (map04151); Starch and sucrose metabolism (map00500); Starch and Sucrose Metabolism (SMP00058); Sucrase-isomaltase deficiency (SMP00557)

## Gene Ontology
Biological process: small molecule metabolic process; glycogen biosynthetic process; response to glucose stimulus; glucose metabolic process
Cellular component: cytosol; ectoplasm; cortical actin cytoskeleton
Function: catalytic activity; transferase activity; transferase activity, transferring glycosyl groups; udp-glycosyltransferase activity; udp-glucosyltransferase activity; glycogen (starch) synthase activity
Molecular function: glycogen (starch) synthase activity; protein homodimerization activity
Process: glycogen biosynthetic process; glycogen metabolic process; metabolic process; alcohol metabolic process; glucose metabolic process; hexose metabolic process; monosaccharide metabolic process; small molecule metabolic process

## References
PMID 15489334, PMID 16541075, PMID 8203908, PMID 9691087